A scenario is the conversion of a defined substrate into a defined product. Each reaction list is pooled over the scenarios named above it and their alternative paths, so a single conversion may use only some of its reactions.

Scenario: Uroporphyrinogen III to Coenzyme B12 aerobic
  2 S-Adenosyl-L-methionine + UroporphyrinogenIII <=> 2 S-Adenosyl-homocysteine + H+ + Precorrin 2 (EC 2.1.1.107)
  S-Adenosyl-L-methionine + Precorrin 2 <=> S-Adenosyl-homocysteine + H+ + Precorrin 3A (EC 2.1.1.130)
  NADH + O2 + 2 H+ + Precorrin 3A <=> H2O + NAD + Precorrin 3B (EC 1.14.13.83)
  S-Adenosyl-L-methionine + Precorrin 3B <=> S-Adenosyl-homocysteine + 2 H+ + Precorrin 4 (EC 2.1.1.131)
  S-Adenosyl-L-methionine + Precorrin 4 <=> S-Adenosyl-homocysteine + H+ + Precorrin 5 (EC 2.1.1.133)
  H2O + S-Adenosyl-L-methionine + Precorrin 5 <=> S-Adenosyl-homocysteine + Acetate + 2 H+ + Precorrin 6A (EC 2.1.1.152)
  Nicotinate ribonucleotide + Dimethylbenzimidazole <=> H+ + Niacin + alpha-Ribazole 5'-phosphate (EC 2.4.2.21)
  H2O + alpha-Ribazole 5'-phosphate => Phosphate + alpha-Ribazole (EC 3.1.3.73)
  alpha-Ribazole + Adenosylcobinamide-GDP <=> 2 H+ + GMP + Calomide (EC 2.7.8.26)
  2 S-Adenosyl-L-methionine + Precorrin 6B <=> CO2 + 2 S-Adenosyl-homocysteine + 2 H+ + Precorrin 8 (EC 2.1.1.132)
  2 H+ + Precorrin 8 <=> Hydrogenobyrinate (EC 5.4.1.2, 5.4.99.61)
  2 H2O + 2 ATP + 2 L-Glutamine + Hydrogenobyrinate <=> 2 ADP + 2 Phosphate + 2 L-Glutamate + 2 H+ + Hydrogenobyrinate diamide (EC 6.3.5.9)
  H2O + ATP + Co2+ + Hydrogenobyrinate diamide <=> ADP + Phosphate + 2 H+ + Cob(II)yrinate diamide (EC 6.6.1.2)
  FMNH2 + 2 Cob(II)yrinate diamide => FMN + 3 H+ + 2 Cob(I)yrinate diamide (EC 1.16.8.1)
  ATP + 2 H+ + Cob(I)yrinate diamide <=> Triphosphate + Adenosyl cobyrinate diamide (EC 2.5.1.17)
  4 H2O + 4 ATP + 4 L-Glutamine + Adenosyl cobyrinate diamide => 4 ADP + 4 Phosphate + 4 L-Glutamate + 6 H+ + Adenosylcobyric acid (EC 6.3.5.10)
  1-Aminopropan-2-ol + Adenosylcobyric acid <=> H2O + Adenosyl cobinamide (EC 3.5.1.90)
  ATP + Adenosyl cobinamide <=> ADP + H+ + Adenosyl cobinamide phosphate (EC 2.7.1.156)
  GTP + H+ + Adenosyl cobinamide phosphate <=> PPi + Adenosylcobinamide-GDP (EC 2.7.7.62)
  NADP + Precorrin 6B <=> NADPH + H+ + Precorrin 6A (EC 1.3.1.54)
  Co2+ + Sirohydrochlorin <=> 2 H+ + Cobalt-precorrin 2 (EC 4.99.1.3)
  S-Adenosyl-L-methionine + Cobalt-precorrin 2 <=> S-Adenosyl-homocysteine + H+ + Cobalt-factor III (EC 2.1.1.151)
  S-Adenosyl-homocysteine + H+ + Cobalt-precorrin 4 => S-Adenosyl-L-methionine + Cobalt-precorrin 3 (EC 2.1.1.131)
  S-Adenosyl-L-methionine + H+ + Cobalt-precorrin 4 <=> S-Adenosyl-homocysteine + Cobalt-precorrin 5 (EC 2.1.1.133)
  H2O + Cobalt-precorrin 5 <=> Acetaldehyde + Cobalt-precorrin 5B (EC 3.7.1.12)
  S-Adenosyl-L-methionine + Cobalt-precorrin 5B <=> S-Adenosyl-homocysteine + 2 H+ + Cobalt-precorrin 6 (EC 2.1.1.195)
  NADPH + 2 H+ + Cobalt-precorrin 6 <=> NADP + Cobalt-precorrin 6B (EC 1.3.1.54)
  ATP + L-Threonine <=> ADP + H+ + L-Threonine phosphate (EC 2.7.1.-, 2.7.1.177)
  H+ + L-Threonine phosphate => CO2 + (R)-1-Aminopropan-2-yl phosphate (EC 4.1.1.81)
  ATP + (R)-1-Aminopropan-2-yl phosphate + Adenosylcobyric acid <=> ADP + Phosphate + H+ + Adenosyl cobinamide phosphate (EC 6.3.1.10)
  S-Adenosyl-homocysteine + H+ + Cobalt-precorrin 7 => S-Adenosyl-L-methionine + Cobalt-precorrin 6B (EC 2.1.1.-, 2.1.1.132)
  S-Adenosyl-L-methionine + Cobalt-precorrin 7 => CO2 + S-Adenosyl-homocysteine + Cobalt-precorrin 8 (EC 2.1.1.196)
  H+ + Cobalt-precorrin 8 <=> Cobyrinate (EC 5.4.1.2, 5.4.99.60)
  2 H2O + 2 ATP + 2 L-Glutamine + Cobyrinate <=> 2 ADP + 2 Phosphate + 2 L-Glutamate + 2 H+ + Cob(II)yrinate diamide (EC 6.3.5.11)
  GTP + Adenosyl cobinamide <=> GDP + H+ + Adenosyl cobinamide phosphate (EC 2.7.1.156)
  ATP + 1-Aminopropan-2-ol + Adenosylcobyric acid <=> ADP + Phosphate + H+ + Adenosyl cobinamide (EC 6.3.1.10)

Scenario: Uroporphyrinogen III to Coenzyme B12 anaerobic (path 1)
  2 S-Adenosyl-L-methionine + UroporphyrinogenIII <=> 2 S-Adenosyl-homocysteine + H+ + Precorrin 2 (EC 2.1.1.107)
  NAD + Precorrin 2 <=> NADH + 2 H+ + Sirohydrochlorin (EC 1.3.1.76)
  Co2+ + Sirohydrochlorin <=> 2 H+ + Cobalt-precorrin 2 (EC 4.99.1.3)
  S-Adenosyl-L-methionine + Cobalt-precorrin 2 <=> S-Adenosyl-homocysteine + H+ + Cobalt-factor III (EC 2.1.1.151)
  Nicotinate ribonucleotide + Dimethylbenzimidazole <=> H+ + Niacin + alpha-Ribazole 5'-phosphate (EC 2.4.2.21)
  H2O + alpha-Ribazole 5'-phosphate => Phosphate + alpha-Ribazole (EC 3.1.3.73)
  alpha-Ribazole + Adenosylcobinamide-GDP <=> 2 H+ + GMP + Calomide (EC 2.7.8.26)
  2 S-Adenosyl-L-methionine + Precorrin 6B <=> CO2 + 2 S-Adenosyl-homocysteine + 2 H+ + Precorrin 8 (EC 2.1.1.132)
  2 H+ + Precorrin 8 <=> Hydrogenobyrinate (EC 5.4.1.2, 5.4.99.61)
  2 H2O + 2 ATP + 2 L-Glutamine + Hydrogenobyrinate <=> 2 ADP + 2 Phosphate + 2 L-Glutamate + 2 H+ + Hydrogenobyrinate diamide (EC 6.3.5.9)
  H2O + ATP + Co2+ + Hydrogenobyrinate diamide <=> ADP + Phosphate + 2 H+ + Cob(II)yrinate diamide (EC 6.6.1.2)
  FMNH2 + 2 Cob(II)yrinate diamide => FMN + 3 H+ + 2 Cob(I)yrinate diamide (EC 1.16.8.1)
  ATP + 2 H+ + Cob(I)yrinate diamide <=> Triphosphate + Adenosyl cobyrinate diamide (EC 2.5.1.17)
  4 H2O + 4 ATP + 4 L-Glutamine + Adenosyl cobyrinate diamide => 4 ADP + 4 Phosphate + 4 L-Glutamate + 6 H+ + Adenosylcobyric acid (EC 6.3.5.10)
  1-Aminopropan-2-ol + Adenosylcobyric acid <=> H2O + Adenosyl cobinamide (EC 3.5.1.90)
  ATP + Adenosyl cobinamide <=> ADP + H+ + Adenosyl cobinamide phosphate (EC 2.7.1.156)
  GTP + H+ + Adenosyl cobinamide phosphate <=> PPi + Adenosylcobinamide-GDP (EC 2.7.7.62)
  NADP + Precorrin 6B <=> NADPH + H+ + Precorrin 6A (EC 1.3.1.54)
  NADH + O2 + 2 H+ + Precorrin 3A <=> H2O + NAD + Precorrin 3B (EC 1.14.13.83)
  S-Adenosyl-L-methionine + Precorrin 3B <=> S-Adenosyl-homocysteine + 2 H+ + Precorrin 4 (EC 2.1.1.131)
  S-Adenosyl-L-methionine + Precorrin 4 <=> S-Adenosyl-homocysteine + H+ + Precorrin 5 (EC 2.1.1.133)
  H2O + S-Adenosyl-L-methionine + Precorrin 5 <=> S-Adenosyl-homocysteine + Acetate + 2 H+ + Precorrin 6A (EC 2.1.1.152)
  S-Adenosyl-homocysteine + H+ + Cobalt-precorrin 4 => S-Adenosyl-L-methionine + Cobalt-precorrin 3 (EC 2.1.1.131)
  S-Adenosyl-L-methionine + H+ + Cobalt-precorrin 4 <=> S-Adenosyl-homocysteine + Cobalt-precorrin 5 (EC 2.1.1.133)
  H2O + Cobalt-precorrin 5 <=> Acetaldehyde + Cobalt-precorrin 5B (EC 3.7.1.12)
  S-Adenosyl-L-methionine + Cobalt-precorrin 5B <=> S-Adenosyl-homocysteine + 2 H+ + Cobalt-precorrin 6 (EC 2.1.1.195)
  NADPH + 2 H+ + Cobalt-precorrin 6 <=> NADP + Cobalt-precorrin 6B (EC 1.3.1.54)
  ATP + L-Threonine <=> ADP + H+ + L-Threonine phosphate (EC 2.7.1.-, 2.7.1.177)
  H+ + L-Threonine phosphate => CO2 + (R)-1-Aminopropan-2-yl phosphate (EC 4.1.1.81)
  ATP + (R)-1-Aminopropan-2-yl phosphate + Adenosylcobyric acid <=> ADP + Phosphate + H+ + Adenosyl cobinamide phosphate (EC 6.3.1.10)
  S-Adenosyl-homocysteine + H+ + Cobalt-precorrin 7 => S-Adenosyl-L-methionine + Cobalt-precorrin 6B (EC 2.1.1.-, 2.1.1.132)
  S-Adenosyl-L-methionine + Cobalt-precorrin 7 => CO2 + S-Adenosyl-homocysteine + Cobalt-precorrin 8 (EC 2.1.1.196)
  H+ + Cobalt-precorrin 8 <=> Cobyrinate (EC 5.4.1.2, 5.4.99.60)
  2 H2O + 2 ATP + 2 L-Glutamine + Cobyrinate <=> 2 ADP + 2 Phosphate + 2 L-Glutamate + 2 H+ + Cob(II)yrinate diamide (EC 6.3.5.11)
  GTP + Adenosyl cobinamide <=> GDP + H+ + Adenosyl cobinamide phosphate (EC 2.7.1.156)
  ATP + 1-Aminopropan-2-ol + Adenosylcobyric acid <=> ADP + Phosphate + H+ + Adenosyl cobinamide (EC 6.3.1.10)

Scenario: Uroporphyrinogen III to Coenzyme B12 anaerobic (paths 2, 3)
  2 S-Adenosyl-L-methionine + UroporphyrinogenIII <=> 2 S-Adenosyl-homocysteine + H+ + Precorrin 2 (EC 2.1.1.107)
  NAD + Precorrin 2 <=> NADH + 2 H+ + Sirohydrochlorin (EC 1.3.1.76)
  Co2+ + Sirohydrochlorin <=> 2 H+ + Cobalt-precorrin 2 (EC 4.99.1.3)
  S-Adenosyl-L-methionine + Cobalt-precorrin 2 <=> S-Adenosyl-homocysteine + H+ + Cobalt-factor III (EC 2.1.1.151)
  Nicotinate ribonucleotide + Dimethylbenzimidazole <=> H+ + Niacin + alpha-Ribazole 5'-phosphate (EC 2.4.2.21)
  H2O + alpha-Ribazole 5'-phosphate => Phosphate + alpha-Ribazole (EC 3.1.3.73)
  alpha-Ribazole + Adenosylcobinamide-GDP <=> 2 H+ + GMP + Calomide (EC 2.7.8.26)
  2 S-Adenosyl-L-methionine + Precorrin 6B <=> CO2 + 2 S-Adenosyl-homocysteine + 2 H+ + Precorrin 8 (EC 2.1.1.132)
  2 H+ + Precorrin 8 <=> Hydrogenobyrinate (EC 5.4.1.2, 5.4.99.61)
  2 H2O + 2 ATP + 2 L-Glutamine + Hydrogenobyrinate <=> 2 ADP + 2 Phosphate + 2 L-Glutamate + 2 H+ + Hydrogenobyrinate diamide (EC 6.3.5.9)
  NADP + Precorrin 6B <=> NADPH + H+ + Precorrin 6A (EC 1.3.1.54)
  S-Adenosyl-L-methionine + Precorrin 3B <=> S-Adenosyl-homocysteine + 2 H+ + Precorrin 4 (EC 2.1.1.131)
  S-Adenosyl-L-methionine + Precorrin 4 <=> S-Adenosyl-homocysteine + H+ + Precorrin 5 (EC 2.1.1.133)
  S-Adenosyl-homocysteine + H+ + Cobalt-precorrin 4 => S-Adenosyl-L-methionine + Cobalt-precorrin 3 (EC 2.1.1.131)
  S-Adenosyl-L-methionine + H+ + Cobalt-precorrin 4 <=> S-Adenosyl-homocysteine + Cobalt-precorrin 5 (EC 2.1.1.133)
  H2O + Cobalt-precorrin 5 <=> Acetaldehyde + Cobalt-precorrin 5B (EC 3.7.1.12)
  S-Adenosyl-L-methionine + Cobalt-precorrin 5B <=> S-Adenosyl-homocysteine + 2 H+ + Cobalt-precorrin 6 (EC 2.1.1.195)
  NADPH + 2 H+ + Cobalt-precorrin 6 <=> NADP + Cobalt-precorrin 6B (EC 1.3.1.54)
  ATP + L-Threonine <=> ADP + H+ + L-Threonine phosphate (EC 2.7.1.-, 2.7.1.177)
  H+ + L-Threonine phosphate => CO2 + (R)-1-Aminopropan-2-yl phosphate (EC 4.1.1.81)
  ATP + (R)-1-Aminopropan-2-yl phosphate + Adenosylcobyric acid <=> ADP + Phosphate + H+ + Adenosyl cobinamide phosphate (EC 6.3.1.10)
  GTP + H+ + Adenosyl cobinamide phosphate <=> PPi + Adenosylcobinamide-GDP (EC 2.7.7.62)
  S-Adenosyl-homocysteine + H+ + Cobalt-precorrin 7 => S-Adenosyl-L-methionine + Cobalt-precorrin 6B (EC 2.1.1.-, 2.1.1.132)
  S-Adenosyl-L-methionine + Cobalt-precorrin 7 => CO2 + S-Adenosyl-homocysteine + Cobalt-precorrin 8 (EC 2.1.1.196)
  H+ + Cobalt-precorrin 8 <=> Cobyrinate (EC 5.4.1.2, 5.4.99.60)
  2 H2O + 2 ATP + 2 L-Glutamine + Cobyrinate <=> 2 ADP + 2 Phosphate + 2 L-Glutamate + 2 H+ + Cob(II)yrinate diamide (EC 6.3.5.11)
  FMNH2 + 2 Cob(II)yrinate diamide => FMN + 3 H+ + 2 Cob(I)yrinate diamide (EC 1.16.8.1)
  ATP + 2 H+ + Cob(I)yrinate diamide <=> Triphosphate + Adenosyl cobyrinate diamide (EC 2.5.1.17)
  4 H2O + 4 ATP + 4 L-Glutamine + Adenosyl cobyrinate diamide => 4 ADP + 4 Phosphate + 4 L-Glutamate + 6 H+ + Adenosylcobyric acid (EC 6.3.5.10)
  ATP + 1-Aminopropan-2-ol + Adenosylcobyric acid <=> ADP + Phosphate + H+ + Adenosyl cobinamide (EC 6.3.1.10)
  ATP + Adenosyl cobinamide <=> ADP + H+ + Adenosyl cobinamide phosphate (EC 2.7.1.156)
  GTP + Adenosyl cobinamide <=> GDP + H+ + Adenosyl cobinamide phosphate (EC 2.7.1.156)

The SEED subsystem above is Coenzyme B12 biosynthesis.